BORCS7-ASMT (Homo sapiens): relations recorded in Comparative Toxicogenomics Database

BORCS7-ASMT is affected by cisplatin [PMID 27392435].